A biochemical reaction

Equation
Nicotinamide-beta-riboside + Orthophosphate <=> Nicotinamide + alpha-D-Ribose 1-phosphate

Compounds
* Orthophosphate (C00009, H3PO4)
* Nicotinamide (C00153, C6H6N2O)
* alpha-D-Ribose 1-phosphate (C00620, C5H11O8P)
* Nicotinamide-beta-riboside (C03150, C11H15N2O5)

Substrate-product pairs
* Nicotinamide / Nicotinamide-beta-riboside (RC00033)

Pathways
* Nicotinate and nicotinamide metabolism (map00760)
* Metabolic pathways (map01100)

This reaction is N-ribosylnicotinamide:orthophosphate ribosyltransferase.
KEGG reaction R02294

Enzymes
* purine-nucleoside phosphorylase (EC 2.4.2.1)

Orthologs
* purine-nucleoside phosphorylase (punA, PNP, K03783): human PNP; budding yeast PNP1; E. coli xapA
* purine-nucleoside phosphorylase (deoD, K03784): E. coli deoD
